Reaction: GTP + Mo-Molybdopterin <-> Diphosphate + Mo-molybdopterin cytosine dinucleotide (SABIO-RK)

Also curated for: Escherichia coli EC 2.7.7.76 molybdenum cofactor cytidylyltransferase (PMID 21081498); Escherichia coli EC 2.7.7.77 molybdenum cofactor guanylyltransferase (PMID 21081498).